# BMP7
Organism: Homo sapiens
Protein name: Bone morphogenetic protein 7

Receptors in cell-cell communication lists:
- BMPR1A (Bone morphogenetic protein receptor type-1A): listed by Baccin 2019 (via LIANA), CellCall (via LIANA), CellTalkDB, ConnectomeDB2025, EMBRACE (via LIANA), Guide to Pharmacology (via LIANA), LRdb, NicheNet v1, NicheNet v2, OmniPath ligrecextra, Pavlicev 2017, Qiao 2014, Ramilowski 2015, Raredon 2019, connectomeDB2020, iTALK; secreted ligand; literature supported; stimulation; BMP; PMID 7791754, 15621726, 12297674, 8605097, 8006002, 18070108, 16189514
- BMPR2 (Bone morphogenetic protein receptor type-2): listed by Baccin 2019 (via LIANA), CellCall (via LIANA), CellTalkDB, ConnectomeDB2025, EMBRACE (via LIANA), Guide to Pharmacology (via LIANA), LRdb, NicheNet v1, NicheNet v2, OmniPath ligrecextra, Pavlicev 2017, Qiao 2014, Ramilowski 2015, Raredon 2019, connectomeDB2020, iTALK; secreted ligand; literature supported; stimulation; BMP; PMID 7791754, 15621726, 35643319, 7644468, 18342887, 16446785, 23331499
- BMPR1B (Bone morphogenetic protein receptor type-1B): listed by Baccin 2019 (via LIANA), CellCall (via LIANA), CellTalkDB, ConnectomeDB2025, EMBRACE (via LIANA), Guide to Pharmacology (via LIANA), LRdb, NicheNet v1, NicheNet v2, OmniPath ligrecextra, Pavlicev 2017, Qiao 2014, Ramilowski 2015, connectomeDB2020, iTALK; secreted ligand; literature supported; stimulation; PMID 15621726, 10631182, 8605097, 19735544, 8006002, 18070108
- ACVR1 (Activin receptor type-1): listed by Baccin 2019 (via LIANA), CellTalkDB, ConnectomeDB2025, EMBRACE (via LIANA), Guide to Pharmacology (via LIANA), LRdb, NicheNet v1, NicheNet v2, OmniPath ligrecextra, Pavlicev 2017, Qiao 2014, Ramilowski 2015, connectomeDB2020, iTALK; secreted ligand; literature supported; stimulation; PMID 31619522, 12297674, 8006002, 11282024, 32897189, 33827919, 9748228, 18070108, 16189514
- ACVR2A (Activin receptor type-2A): listed by Baccin 2019 (via LIANA), CellTalkDB, ConnectomeDB2025, EMBRACE (via LIANA), Guide to Pharmacology (via LIANA), LRdb, NicheNet v1, NicheNet v2, OmniPath ligrecextra, Pavlicev 2017, Qiao 2014, Ramilowski 2015, connectomeDB2020, iTALK; secreted ligand; literature supported; stimulation; PMID 7790373, 9748228, 12667445, 19735544, 18070108
- ACVR2B (Activin receptor type-2B): listed by Baccin 2019 (via LIANA), CellTalkDB, ConnectomeDB2025, EMBRACE (via LIANA), Guide to Pharmacology (via LIANA), LRdb, NicheNet v1, NicheNet v2, OmniPath ligrecextra, Pavlicev 2017, Qiao 2014, Ramilowski 2015, connectomeDB2020, iTALK; secreted ligand; literature supported; stimulation; PMID 9748228, 19735544, 16446785, 23331499
- ENG (Endoglin): listed by Baccin 2019 (via LIANA), CellTalkDB, Cellinker (via LIANA), ConnectomeDB2025, EMBRACE (via LIANA), LIANA consensus, LRdb, NicheNet v1, NicheNet v2, OmniPath ligrecextra, Qiao 2014, Ramilowski 2015, connectomeDB2020, iTALK; secreted ligand; literature supported; predicted; PMID 9872992, 16189514
- ACVR1+BMPR2: listed by CellChatDB (via LIANA), CellChatDB v2, CellPhoneDB (via LIANA), CellPhoneDB v5, Cellinker (via LIANA), ICELLNET (via LIANA), ICELLNET v2, LIANA consensus, OmniPath ligrecextra; BMP signalling; secreted signaling; KEGG: hsa04350; Signaling by BMP; ligand-receptor; Cytokine: TGF; stimulation; PMID 26893264, 22710174, 27481709, 11282024, 8006002, 27252362, 12297674
- BMPR1A+BMPR2: listed by CellChatDB (via LIANA), CellChatDB v2, CellPhoneDB (via LIANA), CellPhoneDB v5, Cellinker (via LIANA), ICELLNET (via LIANA), ICELLNET v2, LIANA consensus, OmniPath ligrecextra; BMP signalling; secreted signaling; KEGG: hsa04350; Signaling by BMP; ligand-receptor; Cytokine: TGF; stimulation; PMID 26893264, 22710174, 27481709, 7791754, 27252362, 8605097, 12297674
- BMPR1B+BMPR2: listed by CellChatDB (via LIANA), CellChatDB v2, CellPhoneDB (via LIANA), CellPhoneDB v5, Cellinker (via LIANA), ICELLNET (via LIANA), ICELLNET v2, LIANA consensus, OmniPath ligrecextra; BMP signalling; secreted signaling; KEGG: hsa04350; Signaling by BMP; ligand-receptor; Cytokine: TGF; stimulation; PMID 26893264, 22710174, 27481709, 7791754, 27252362, 10631182, 8605097
- ACVR1+ACVR2A: listed by CellChatDB (via LIANA), CellChatDB v2, CellPhoneDB (via LIANA), CellPhoneDB v5, ICELLNET (via LIANA), ICELLNET v2, LIANA consensus, OmniPath ligrecextra; BMP signalling; secreted signaling; KEGG: hsa04350; Signaling by BMP; ligand-receptor; Cytokine: TGF; stimulation; PMID 26893264, 22710174, 27481709
- ACVR1+ACVR2B: listed by CellChatDB (via LIANA), CellChatDB v2, CellPhoneDB (via LIANA), CellPhoneDB v5, ICELLNET (via LIANA), ICELLNET v2, LIANA consensus, OmniPath ligrecextra; BMP signalling; secreted signaling; KEGG: hsa04350; Signaling by BMP; ligand-receptor; Cytokine: TGF; stimulation; PMID 26893264, 22710174, 27481709
- ACVR2A+BMPR1B: listed by CellChatDB (via LIANA), CellPhoneDB (via LIANA), Cellinker (via LIANA), ICELLNET (via LIANA), LIANA consensus, OmniPath ligrecextra; stimulation; PMID 7790373, 12667445, 9748228, 27252362, 26893264, 27481709, 26047946
- ACVR2B+BMPR1B: listed by CellChatDB (via LIANA), CellPhoneDB (via LIANA), Cellinker (via LIANA), ICELLNET (via LIANA), LIANA consensus, OmniPath ligrecextra; stimulation; PMID 9748228, 27252362, 26893264, 27481709, 26047946
- ACVR2A+BMPR1A: listed by CellChatDB (via LIANA), CellPhoneDB (via LIANA), ICELLNET (via LIANA), LIANA consensus, OmniPath ligrecextra; stimulation; PMID 26893264, 27481709
- ACVR2B+BMPR1A: listed by CellChatDB (via LIANA), CellPhoneDB (via LIANA), ICELLNET (via LIANA), LIANA consensus, OmniPath ligrecextra; stimulation; PMID 26893264, 27481709
- BMPR1A+ACVR2A: listed by CellChatDB v2, CellPhoneDB v5, ICELLNET v2; BMP signalling; secreted signaling; KEGG: hsa04350; Signaling by BMP; ligand-receptor; Cytokine: TGF; PMID 26893264, 22710174, 27481709
- BMPR1A+ACVR2B: listed by CellChatDB v2, CellPhoneDB v5, ICELLNET v2; BMP signalling; secreted signaling; KEGG: hsa04350; Signaling by BMP; ligand-receptor; Cytokine: TGF; PMID 26893264, 22710174, 27481709
- BMPR1B+ACVR2A: listed by CellChatDB v2, CellPhoneDB v5, ICELLNET v2; BMP signalling; secreted signaling; KEGG: hsa04350; Signaling by BMP; ligand-receptor; Cytokine: TGF; PMID 26893264, 22710174, 27481709
- BMPR1B+ACVR2B: listed by CellChatDB v2, CellPhoneDB v5, ICELLNET v2; BMP signalling; secreted signaling; KEGG: hsa04350; Signaling by BMP; ligand-receptor; Cytokine: TGF; PMID 26893264, 22710174, 27481709
- HJV (Hemojuvelin): listed by ConnectomeDB2025, LIANA consensus, connectomeDB2020; secreted ligand; PMID 23029472
- ACVR1B (Activin receptor type-1B): listed by Cellinker (via LIANA), LIANA consensus
- ACVRL1 (Activin receptor type-1-like): listed by Guide to Pharmacology (via LIANA), OmniPath ligrecextra; stimulation
- PTPRK (Receptor-type tyrosine-protein phosphatase kappa): listed by CellPhoneDB (via LIANA), LIANA consensus
- ACTR2 (Actin-related protein 2): listed by LIANA consensus
- RGMA (Repulsive guidance molecule A): listed by ConnectomeDB2025; PMID 23029472
- RGMB (Repulsive guidance molecule B): listed by ConnectomeDB2025; PMID 23029472
- TRIM27 (Zinc finger protein RFP): listed by NicheNet v1; predicted